Receptor-type tyrosine-protein phosphatase beta (gene PTPRB, UniProt P23467, HMDBP08940, locus 12q15-q21); also called Protein-tyrosine phosphatase beta, R-PTP-beta, VE-PTP, Vascular endothelial protein tyrosine phosphatase

Organism: Homo sapiens
Type: enzyme
EC: 3.1.3.48
Location: Membrane; Single-pass type I membrane protein (Potential)
General function: Involved in phosphatase activity
Specific function: Plays an important role in blood vessel remodeling and angiogenesis. Not necessary for the initial formation of blood vessels, but is essential for their maintenance and remodeling. Can induce dephosphorylation of TEK/TIE2, CDH5/VE-cadherin and KDR/VEGFR-2. Regulates angiopoietin-TIE2 signaling in endothelial cells. Acts as a negative regulator of TIE2, and controls TIE2 driven endothelial cell proliferation, which in turn affects blood vessel remodeling during embryonic development and determines blood vessel size during perinatal growth. Essential for the maintenance of endothelial cell contact integrity and for the adhesive function of VE-cadherin in endothelial cells and this requires the presence of plakoglobin (By similarity).
Domains: fn3 (PF00041), Y_phosphatase (PF00102)

Reactions
Protein tyrosine phosphate + Water = protein tyrosine + Phosphate (experimental data)

Pathways
Adherens junction (map04520)

Associated metabolites
Phosphate; Water

Gene Ontology
Biological process: angiogenesis
Cellular component: integral to plasma membrane
Function: catalytic activity; hydrolase activity; phosphoric ester hydrolase activity; phosphatase activity; phosphoprotein phosphatase activity; protein tyrosine phosphatase activity; hydrolase activity, acting on ester bonds
Molecular function: transmembrane receptor protein tyrosine phosphatase activity
Process: cellular metabolic process; phosphorus metabolic process; metabolic process; phosphate metabolic process; dephosphorylation; protein amino acid dephosphorylation

References
PMID 15489334, PMID 17081983, PMID 16541075, PMID 15144186, PMID 19136612, PMID 19116766, PMID 19451274, PMID 2170109, PMID 19167335, PMID 17139078, PMID 16759857